Organism: Arabidopsis thaliana
Source: PlantGSEA

Genes (54):
AT4G25790, EXPA18, CDL1, ERD2, AT5G37990, UCC3, AT5G38940, AT5G37940, AT4G28370, ATSERAT3;1, BGLU28, SIP1A, SULTR1;2, SULTR1;1, AT1G04770, SFP1, SHM7, SULTR4;2, AT5G37980, AT1G07040, AT4G00520, AT4G33730, HL, AT4G31330, ICS2,
GTR1, AT5G25820, AT5G44920, ATSDI1, CHX16, G3Pp2, CHIA, AT3G05400, AT4G24140, ESL1, AT5G38000, FMO GS-OX4, AT5G38930, SULTR3;4, NSP5, LSU1, AT3G10720, AT5G40670, CYP708A2, AT5G26220, AT4G33960, AT1G75280, FMO, AAE17, MOP10,
PYD4, AT3G02630, RHS18, AT5G54850

Gene set: MARUYAMA-NAKASHITA_SUL-SLIM1_UP
Up-regulated by Sulfur and SLIM1 (Table  S1 PubmedID:17114350)
Collection: Literature
